Operon: yycC to yycA operon
Species: Bacillus subtilis 168
Database: SubtiWiki

Genes in order:
1. yycC (BSU_40470): unknown
2. yycB (BSU_40480): unknown
3. yycA (BSU_40490): unknown

Repressed by: tnrA
